Inhibitors of chondrocytes dysfunction and corresponding targeting pathways
Dual Role of Chondrocytes in Rheumatoid Arthritis: The Chicken and the Egg. Chia-Chun Tseng, et al. Int J Mol Sci. 2020 Feb;21(3):1071. PMC7038065, F2

Inhibitors of chondrocytes dysfunction and corresponding targeting pathways. Resveratrol interferes with lymphotoxin α signaling, necrostatin-1 inhibits necroptosis pathway, hyaluronan blocks MAPK pathway, and paclitaxel suppresses AP-1 activity which contribute to chondrocyte dysfunction in rheumatoid arthritis.
